Reaction catalysed:
- 5,6-dihydrouridine(20) in tRNA + NADP(+) = uridine(20) in tRNA + NADPH + H(+)
- 5,6-dihydrouridine(20) in tRNA + NAD(+) = uridine(20) in tRNA + NADH + H(+)
Rhea reactions: 5,6-dihydrouridine(20) in tRNA + NADP(+) = uridine(20) in tRNA + NADPH + H(+) (RHEA:53336); 5,6-dihydrouridine(20) in tRNA + NAD(+) = uridine(20) in tRNA + NADH + H(+) (RHEA:53340)
Cofactors recorded on its proteins: FMN (27)

Swiss-Prot proteins (27 in 27 organisms):
- Escherichia coli (strain K12): dusA (P32695)
- Escherichia coli O157:H7: dusA (Q8X5V6)
- Escherichia coli O6:H1 (strain CFT073 / ATCC 700928 / UPEC): dusA (Q8FB30)
- Haemophilus ducreyi (strain 35000HP / ATCC 700724): dusA (Q7VNV2)
- Haemophilus influenzae (strain ATCC 51907 / DSM 11121 / KW20 / Rd): dusA (P44794)
- Homo sapiens (Human): DUS2 (Q9NX74)
- Mus musculus (Mouse): Dus2 (Q9D7B1)
- Pasteurella multocida (strain Pm70): dusA (Q9CL29)
- Pseudomonas aeruginosa (strain ATCC 15692 / DSM 22644 / CIP 104116 / JCM 14847 / LMG 12228 / 1C / PRS 101 / PAO1): dusA (Q9I048)
- Pseudomonas putida (strain ATCC 47054 / DSM 6125 / CFBP 8728 / NCIMB 11950 / KT2440): dusA (Q88KX0)
- Pseudomonas syringae pv. tomato (strain ATCC BAA-871 / DC3000): dusA (Q884G7)
- Saccharomyces cerevisiae (strain ATCC 204508 / S288c) (Baker's yeast): SMM1 (P53720)
- Salmonella typhi: dusA (Q8Z1T1)
- Salmonella typhimurium (strain LT2 / SGSC1412 / ATCC 700720): dusA (Q8ZKH4)
- Schizosaccharomyces pombe (strain 972 / ATCC 24843) (Fission yeast): dus2 (O74731)
- Shewanella oneidensis (strain ATCC 700550 / JCM 31522 / CIP 106686 / LMG 19005 / NCIMB 14063 / MR-1): dusA (Q8EAJ0)
- Shigella flexneri: dusA (Q7UBC5)
- Synechocystis sp. (strain ATCC 27184 / PCC 6803 / Kazusa): dus2 (P72872)
- Thermus thermophilus (strain ATCC 27634 / DSM 579 / HB8): dus (Q5SMC7)
- Vibrio cholerae serotype O1 (strain ATCC 39315 / El Tor Inaba N16961): dusA (Q9KUX9)
- Vibrio parahaemolyticus serotype O3:K6 (strain RIMD 2210633): dusA (Q87L85)
- Vibrio vulnificus (strain CMCP6): dusA (Q8CWK7)
- Xanthomonas campestris pv. campestris (strain ATCC 33913 / DSM 3586 / NCPPB 528 / LMG 568 / P 25): dusA (Q8P3X4)
- Xanthomonas citri pv. citri (strain 306): dusA (Q8PFF8)
- Xylella fastidiosa (strain 9a5c): dusA (Q9PGB5)
- Xylella fastidiosa (strain Temecula1 / ATCC 700964): dusA (Q87AY2)
- Yersinia pestis: dusA (Q8ZJ14)

This is EC 1.3.1.91, tRNA-dihydrouridine(20) synthase [NAD(P)(+)].
Other names: tRNA-dihydrouridine synthase 2
Class: Oxidoreductases (EC 1.-.-.-) > Acting on the CH-CH group of donors (EC 1.3.-.-) > With NAD(+) or NADP(+) as acceptor (EC 1.3.1.-)
Comments:
- The enzyme specifically modifies uracil(20) in tRNA.
